One subsystem of iAM_Pc455, a genome-scale metabolic model of Plasmodium cynomolgi strain B: 2 reactions and 1 gene.
The model file names no subsystems; reactions are grouped by the subsystem or pathway that their identifiers have in BiGG, VMH, KEGG or MetaCyc, so a group may be only a fragment of its pathway.

reaction | equation | compartment | EC | gene rule | PMID
Biomass | 0.0001 Pentaglutamyl folate (THF) [cytosol] + 0.209 L-Alanine [cytosol] + 0.194 L-Arginine [cytosol] + 0.287 L-Asparagine [cytosol] + 0.217 L-Aspartate [cytosol] + 32.369 ATP [cytosol] + 0.01 Cardiolipin(plasmodium) [mitochondria] + 0.0001 CoA [cytosol] + 0.071 CTP [cytosol] + 0.073 L-Cysteine [cytosol] + 0.015 DATP [cytosol] + 0.011 DCTP [cytosol] + 0.011 DGTP [cytosol] + 0.015 DTTP [cytosol] + 0.0001 FAD [cytosol] + 0.0001 GDP-L-fucose [cytosol] + 0.0001 GDP-D-mannose [cytosol] + 0.13 L-Glutamine [cytosol] + 0.306 L-Glutamate [cytosol] + 0.262 Glycine [cytosol] + 0.0001 Reduced glutathione [cytosol] + 0.085 GTP [cytosol] + 32.369 H2O [cytosol] + 0.108 L-Histidine [cytosol] + 0.222 L-Isoleucine [cytosol] + 0.326 L-Leucine [cytosol] + 0.0001 Lipoate (protein bound) [mitochondria] + 0.358 L-Lysine [cytosol] + 0.133 Mannosyl,phosphoethanolaminyl,trimannosyl-glucosaminyl-acylphosphatidyl inositol(plasmodium,C18:0,C18:1,C16:0) [endoplasmic reticulum] + 0.08 L-Methionine [cytosol] + 0.0001 NAD+ [cytosol] + 0.0001 NADP+ [cytosol] + 0.000572 Phosphatidyl inositol(plasmodium,C16:0,C16:0) [cytosol] + 0.000572 Phosphatidyl inositol(plasmodium,C16:0,C18:0) [cytosol] + 0.000572 Phosphatidyl inositol(plasmodium,C16:0,C18:1) [cytosol] + 0.000772 Phosphatidyl inositol(plasmodium,C18:0,C18:0) [cytosol] + 0.000772 Phosphatidyl inositol(plasmodium,C18:0,C18:1) [cytosol] + 0.001741 Phosphatidyl inositol(plasmodium,C18:1,C18:1) [cytosol] + 0.010863 Phosphatidyl choline(plasmodium,C16:0,C16:0) [cytosol] + 0.010863 Phosphatidyl choline(plasmodium,C16:0,C18:0) [cytosol] + 0.010863 Phosphatidyl choline(plasmodium,C16:0,C18:1) [cytosol] + 0.010863 Phosphatidyl choline(plasmodium,C16:0,C18:2) [cytosol] + 0.010863 Phosphatidyl choline(plasmodium,C16:0,C20:4) [cytosol] + 0.017954 Phosphatidyl choline(plasmodium,C18:1,C18:1) [cytosol] + 0.017954 Phosphatidyl choline(plasmodium,C18:1,C18:2) [cytosol] + 0.015775 Phosphatidyl choline(plasmodium,C18:2,C18:2) [cytosol] + 0.006724 Phosphatidyl ethanolamine(plasmodium,C16:0,C16:0) [cytosol] + 0.006724 Phosphatidyl ethanolamine(plasmodium,C16:0,C18:1) [cytosol] + 0.006724 Phosphatidyl ethanolamine(plasmodium,C16:0,C18:2) [cytosol] + 0.007206 Phosphatidyl ethanolamine(plasmodium,C18:1,C18:1) [cytosol] + 0.007206 Phosphatidyl ethanolamine(plasmodium,C18:1,C18:2) [cytosol] + 0.008869 Phosphatidyl ethanolamine(plasmodium,C18:2,C18:2) [cytosol] + 0.006549 Phosphatidyl ethanolamine(plasmodium,C20:4,C20:4) [cytosol] + 0.169 L-Phenylalanine [cytosol] + 0.0001 Protoheme [cytosol] + 0.143 L-Proline [cytosol] + 0.001543 Phosphatidyl serine(plasmodium,C18:0,C18:1) [cytosol] + 0.001543 Phosphatidyl serine(plasmodium,C18:0,C20:4) [cytosol] + 0.001231 Phosphatidyl serine(plasmodium,C18:1,C18:1) [cytosol] + 0.001231 Phosphatidyl serine(plasmodium,C18:1,C20:4) [cytosol] + 0.001451 Phosphatidyl serine(plasmodium,C20:4,C20:4) [cytosol] + 0.044 Putrescine [cytosol] + 0.0001 Pyridoxal 5'-phosphate [cytosol] + 0.0001 Ubiquinol-8 [mitochondria] + 0.32 L-Serine [cytosol] + 0.00463 N-(hexadecanoyl)-sphing-4-enine-1-phosphocholine [golgi apparatus] + 0.0032 N-(octadecanoyl)-sphing-4-enine-1-phosphocholine [golgi apparatus] + 0.003171 N-(tetracosanoyl)-sphing-4-enine-1-phosphocholine [golgi apparatus] + 0.027 Spermidine [cytosol] + 4e-05 1-hexadecanoyl-2,3-dioctadecanoyl-sn-glycerol [cytosol] + 1.4e-05 1,2-dioctadecanoyl-3-(9Z-octadecenoyl)-sn-glycerol [cytosol] + 1.4e-05 Triacylglycerol(18:0/18:1(9Z)/16:0) or 1-palmitoyl-2-stearoyl-3-oleoyl-glycerol [cytosol] + 3.2e-05 1-(9Z-octadecenoyl)-2,3-di-(9Z,12Z-octadecadienoyl)-sn-glycerol [cytosol] + 0.0001 Thiamine diphosphate [cytosol] + 0.171 L-Threonine [cytosol] + 0.025 L-Tryptophan [cytosol] + 0.159 L-Tyrosine [cytosol] + 0.072 UTP [cytosol] + 0.208 L-Valine [cytosol] => 32.369 ADP [cytosol] + 32.369 H+ [cytosol] + 32.369 Phosphate [cytosol] | several | - | - | -
Nucleoside-triphosphatase (ATP) | ATP + H2O => ADP + H+ + Phosphate | cytosol | 3.6.1.5, 3.6.3.34, 3.6.3.20, 3.6.3.53, 3.6.3.8, 3.6.3.32, 3.6.4.12, 3.6.3.48, 3.6.3.40, 3.6.3.9, 3.6.3.23, 3.6.3.22, 3.6.3.54, 3.6.3.1, 3.6.1.8, 3.6.3.29, 3.6.3.17, 3.6.3.50, 3.6.3.39, 3.6.3.19, 3.6.3.4, 3.6.3.35, 3.6.3.16, 3.6.4.4, 3.6.3.37, 3.6.4.8, 3.6.3.31, 3.6.3.6, 3.6.4.5, 3.6.3.52, 3.6.3.2, 3.6.3.14, 3.6.3.51, 3.6.3.25, 3.6.3.38, 3.6.3.33, 3.6.3.43, 3.6.4.10, 3.6.4.13, 3.6.3.3, 3.6.3.10, 3.6.3.24, 3.6.3.44, 3.6.3.15, 3.6.3.5, 3.6.1.3, 3.6.1.15, 3.6.4.2, 3.6.4.3, 3.6.3.42, 3.6.3.11, 3.6.3.28, 3.6.3.30, 3.6.4.1, 3.6.4.11, 3.6.3.47, 3.6.4.6, 3.6.3.36, 3.6.3.21, 3.6.3.12, 3.6.3.18, 3.6.3.26, 3.6.3.27, 3.6.3.7, 3.6.4.9, 3.6.4.7, 3.6.3.46, 3.6.3.41, 3.6.3.49 | PCYB_143210 | -

Subsystem: Biomass and maintenance functions